Reaction catalysed:
- choline = trimethylamine + acetaldehyde
Rhea reactions: choline = trimethylamine + acetaldehyde (RHEA:35095)
Pathways recorded on its proteins:
- Amine and polyamine metabolism; choline degradation (1)

Swiss-Prot proteins (1 in 1 organisms):
- Oleidesulfovibrio alaskensis (strain ATCC BAA-1058 / DSM 17464 / G20) (Desulfovibrio alaskensis): cutC (Q30W70)

This is EC 4.3.99.4, choline trimethylamine-lyase.
Class: Lyases (EC 4.-.-.-) > Carbon-nitrogen lyases (EC 4.3.-.-) > Other carbon-nitrogen lyases (EC 4.3.99.-)
Comments:
- The enzyme utilizes a glycine radical to break the C-N bond in choline.
- Found in choline-degrading anaerobic bacteria.
